RNVU1-4 (Homo sapiens): relations recorded in Comparative Toxicogenomics Database

RNVU1-4 is affected by Lactic Acid [PMID 30851411].